Propionic Acidemia (SMP0000236, PW000062)

Organism: Homo sapiens
Category: Metabolite Pathway / Disease

Summary
Propionic acidemia (Ketotic hyperglycinemia) is caused by mutation in the genes encoding propionyl-CoA carboxylase, PCCA or PCCB. The break down of Propionyl-CoA is catalyzed by Propionyl-CoA carboxylase (PCC). Propionyl-CoA plays an important role in amino acid metabolism. A mutation in this enzyme causes accumulation of ammonia and propionylcarnitine (C3) in the blood; carnitine , glutamine, glycine, and propionic acid in the plasma; 3-hydroxypropionic acid, 3-hydroxyvaleric acid, 5-oxoproline, acylcarnitin, glycine, methylcitric acid, propionylglycine and tiglylcine in the urine. Symptoms include cardio myopathy, growth retardation, hypothermia, ketosis, neutropenia, strokelike episodes, pyloric stenosis and spastic diplegia/quadriplegia.

Steps
1. Oxoglutaric acid + L-Leucine => Ketoleucine + L-Glutamic acid; catalysed by Branched-chain-amino-acid aminotransferase, cytosolic (BCAT1); EC 2.6.1.42; in Cytosol
2. 3-Hydroxyisovaleryl-CoA => Water + 3-Methylcrotonyl-CoA; catalysed by Enoyl-CoA hydratase, mitochondrial (ECHS1); EC 4.2.1.17; in Mitochondrion
3. Oxoglutaric acid + L-Valine => α-Ketoisovaleric acid + L-Glutamic acid; catalysed by Branched-chain-amino-acid aminotransferase, cytosolic (BCAT1); EC 2.6.1.42; in Cytosol
4. Oxoglutaric acid + L-Isoleucine => 3-Methyl-2-oxovaleric acid + L-Glutamic acid; catalysed by Branched-chain-amino-acid aminotransferase, cytosolic (BCAT1); EC 2.6.1.42; in Cytosol
5. Oxoglutaric acid + (S)-beta-Aminoisobutyric acid <=> L-Glutamic acid + (S)-Methylmalonic acid semialdehyde; catalysed by 4-aminobutyrate aminotransferase, mitochondrial (ABAT); in Mitochondrion
6. NAD + Water + (S)-Methylmalonic acid semialdehyde + Coenzyme A => Propionyl-CoA + Hydrogen carbonate + NADH; catalysed by Methylmalonate-semialdehyde dehydrogenase [acylating], mitochondrial (ALDH6A1); in Mitochondrion
7. Adenosine triphosphate + 3-Methylcrotonyl-CoA + Hydrogen carbonate => 3-Methylglutaconyl-CoA + Adenosine diphosphate; catalysed by Methylcrotonoyl-CoA carboxylase beta chain, mitochondrial (MCCC2), Methylcrotonoyl-CoA carboxylase subunit alpha, mitochondrial (MCCC1); EC 6.4.1.4; in Cytosol
8. Water + 3-Methylglutaconyl-CoA => 3-Hydroxy-3-methylglutaryl-CoA; catalysed by Methylglutaconyl-CoA hydratase, mitochondrial (AUH); EC 4.2.1.18; in Mitochondrion
9. 3-Hydroxy-3-methylglutaryl-CoA => Acetyl-CoA; catalysed by Hydroxymethylglutaryl-CoA lyase, mitochondrial (HMGCL); EC 4.1.3.4; in Mitochondrion
10. 2 Acetyl-CoA => Acetoacetyl-CoA + Coenzyme A; catalysed by Acetyl-CoA acetyltransferase, mitochondrial (ACAT1); EC 2.3.1.9; in Mitochondrion
11. Acetoacetyl-CoA + Water + Acetyl-CoA => Coenzyme A + 3-Hydroxy-3-methylglutaryl-CoA; catalysed by Hydroxymethylglutaryl-CoA synthase, mitochondrial (HMGCS2); EC 2.3.3.10; in Mitochondrion
12. 3-Hydroxy-3-methylglutaryl-CoA => Acetoacetic acid; catalysed by Hydroxymethylglutaryl-CoA lyase, mitochondrial (HMGCL); EC 4.1.3.4; in Mitochondrial Matrix
13. Adenosine triphosphate + Propionyl-CoA + Hydrogen carbonate => S-Methylmalonyl-CoA + Adenosine diphosphate + Phosphate; catalysed by Propionyl-CoA carboxylase beta chain, mitochondrial (PCCB), Propionyl-CoA carboxylase alpha chain, mitochondrial (PCCA); EC 6.4.1.3; in Mitochondrion
14. S-Methylmalonyl-CoA => R-Methylmalonyl-CoA; in Mitochondrion
15. R-Methylmalonyl-CoA => Succinyl-CoA; in Mitochondrion
16. Succinyl-CoA + Acetoacetic acid => Acetoacetyl-CoA + Succinic acid; catalysed by Succinyl-CoA:3-ketoacid coenzyme A transferase 1, mitochondrial (OXCT1); EC 2.8.3.5; in Mitochondrion
17. Water + (S)-Methylmalonic acid semialdehyde + Oxygen => Methylmalonic acid + Hydrogen peroxide; catalysed by Aldehyde oxidase (AOX1); in Mitochondrion
18. Methylmalonic acid => R-Methylmalonyl-CoA; in Mitochondrion
19. NAD + Water + (S)-Methylmalonic acid semialdehyde => Methylmalonic acid + NADH; catalysed by Aldehyde dehydrogenase, mitochondrial (ALDH2); EC 1.2.1.3; in Mitochondrion
20. 3-Methyl-2-oxovaleric acid + Thiamine pyrophosphate => Carbon dioxide + 2-Methyl-1-hydroxypropyl-ThPP; catalysed by 2-oxoisovalerate dehydrogenase (BCKDHB, BCKDHA); EC 1.2.4.4; in Mitochondrion
21. 2-Methyl-1-hydroxypropyl-ThPP => S-(2-Methylpropionyl)-dihydrolipoamide-E; in Mitochondrial Matrix
22. Coenzyme A + S-(2-Methylpropionyl)-dihydrolipoamide-E => Isobutyryl-CoA + Dihydrolipoamide; catalysed by Lipoamide acyltransferase component of branched-chain alpha-keto acid dehydrogenase complex, mitochondrial (DBT); EC 2.3.1.168; in Mitochondrion
23. Isobutyryl-CoA + electron-transfer flavoprotein => Reduced electron-transfer flavoprotein + Methacrylyl-CoA; catalysed by Short/branched chain specific acyl-CoA dehydrogenase, mitochondrial (ACADSB), Short-chain specific acyl-CoA dehydrogenase, mitochondrial (ACADS), Isobutyryl-CoA dehydrogenase, mitochondrial (ACAD8); EC 1.3.8.1; in Mitochondrion
24. Water + Methacrylyl-CoA => (S)-3-Hydroxyisobutyryl-CoA; catalysed by Enoyl-CoA hydratase, mitochondrial (ECHS1); EC 4.2.1.17; in Mitochondrion
25. Water + (S)-3-Hydroxyisobutyryl-CoA => Coenzyme A + (S)-3-Hydroxyisobutyric acid; catalysed by 3-hydroxyisobutyryl-CoA hydrolase, mitochondrial (HIBCH); EC 3.1.2.4; in Mitochondrion
26. NAD + (S)-3-Hydroxyisobutyric acid => (S)-Methylmalonic acid semialdehyde + Hydrogen Ion + NADH; catalysed by Enoyl-CoA hydratase, mitochondrial (ECHS1), 3-hydroxyisobutyrate dehydrogenase, mitochondrial (HIBADH); EC 1.1.1.31; in Mitochondrion
27. Isobutyryl-CoA + electron-transfer flavoprotein <=> Reduced electron-transfer flavoprotein + Methacrylyl-CoA; catalysed by Medium-chain specific acyl-CoA dehydrogenase, mitochondrial (ACADM); EC 1.3.8.7; in Mitochondrion
28. Dihydrolipoamide [Mitochondrion] + NAD [Mitochondrion] => Lipoamide [Mitochondrion] + NADH [Mitochondrial Matrix] + Hydrogen Ion [Mitochondrion]; catalysed by Dihydrolipoyl dehydrogenase E3 (DLD) in Mitochondrial Matrix; EC 1.8.1.4
29. Lipoamide => S-(2-Methylpropionyl)-dihydrolipoamide-E; catalysed by 2-oxoisovalerate dehydrogenase subunit beta, mitochondrial (BCKDHB), 2-oxoisovalerate dehydrogenase subunit alpha, mitochondrial (BCKDHA); EC 1.2.4.4; in Mitochondrial Matrix
30. Lipoamide + 2-Methyl-1-hydroxypropyl-ThPP => Thiamine pyrophosphate + S-(2-Methylbutanoyl)-dihydrolipoamide; catalysed by 2-oxoisovalerate dehydrogenase subunit beta, mitochondrial (BCKDHB), 2-oxoisovalerate dehydrogenase subunit alpha, mitochondrial (BCKDHA); EC 1.2.4.4; in Cytosol
31. Coenzyme A + S-(2-Methylbutanoyl)-dihydrolipoamide => 2-Methylbutyryl-CoA + Dihydrolipoamide; catalysed by Lipoamide acyltransferase component of branched-chain alpha-keto acid dehydrogenase complex, mitochondrial (DBT); EC 2.3.1.168; in Mitochondrion
32. 2-Methylbutyryl-CoA + electron-transfer flavoprotein => Tiglyl-CoA + Reduced electron-transfer flavoprotein; catalysed by Short/branched chain specific acyl-CoA dehydrogenase, mitochondrial (ACADSB), Short-chain specific acyl-CoA dehydrogenase, mitochondrial (ACADS); EC 1.3.8.1; in Mitochondrion
33. Water + Tiglyl-CoA => 2-Methyl-3-hydroxybutyryl-CoA; catalysed by Enoyl-CoA hydratase, mitochondrial (ECHS1); EC 4.2.1.17; in Mitochondrion
34. NAD + 2-Methyl-3-hydroxybutyryl-CoA <=> 2-Methylacetoacetyl-CoA + NADH; catalysed by 3-hydroxyacyl-CoA dehydrogenase type-2 (HSD17B10); in Mitochondrion
35. Coenzyme A + 2-Methylacetoacetyl-CoA => Propionyl-CoA + Acetyl-CoA; catalysed by 3-ketoacyl-CoA thiolase, mitochondrial (ACAA2); EC 2.3.1.16; in Mitochondrion
36. 2-Methylbutyryl-CoA + electron-transfer flavoprotein <=> Tiglyl-CoA + Reduced electron-transfer flavoprotein; catalysed by Medium-chain specific acyl-CoA dehydrogenase, mitochondrial (ACADM); EC 1.3.8.7; in Mitochondrion
37. α-Ketoisovaleric acid + Thiamine pyrophosphate => Carbon dioxide + 2-Methyl-1-hydroxypropyl-ThPP; catalysed by 2-oxoisovalerate dehydrogenase (BCKDHA, BCKDHB); EC 1.2.4.4; in Cytosol
38. Ketoleucine + Thiamine pyrophosphate => Carbon dioxide + 3-Methyl-1-hydroxybutyl-ThPP; catalysed by 2-oxoisovalerate dehydrogenase (BCKDHB, BCKDHA); EC 1.2.4.4; in Mitochondrion
39. 3-Methyl-1-hydroxybutyl-ThPP + 2-Methyl-1-hydroxypropyl-ThPP => Thiamine pyrophosphate; catalysed by 2-oxoisovalerate dehydrogenase subunit alpha, mitochondrial (BCKDHA), 2-oxoisovalerate dehydrogenase subunit beta, mitochondrial (BCKDHB); EC 1.2.4.4; in Mitochondrial Matrix
40. 3-Methyl-1-hydroxybutyl-ThPP + Lipoamide => S-(3-Methylbutanoyl)-dihydrolipoamide-E; catalysed by 2-oxoisovalerate dehydrogenase subunit alpha, mitochondrial (BCKDHA), 2-oxoisovalerate dehydrogenase subunit beta, mitochondrial (BCKDHB); EC 1.2.4.4; in Mitochondrial Matrix
41. S-(3-Methylbutanoyl)-dihydrolipoamide-E + Coenzyme A => Isovaleryl-CoA + Dihydrolipoamide; catalysed by Lipoamide acyltransferase component of branched-chain alpha-keto acid dehydrogenase complex, mitochondrial (DBT); EC 2.3.1.168; in Mitochondrion
42. electron-transfer flavoprotein + Isovaleryl-CoA => Reduced electron-transfer flavoprotein + 3-Methylcrotonyl-CoA; catalysed by Isovaleryl-CoA dehydrogenase, mitochondrial (IVD); EC 1.3.8.4; in Mitochondrion
43. electron-transfer flavoprotein + Isovaleryl-CoA <=> Reduced electron-transfer flavoprotein + 3-Methylcrotonyl-CoA; catalysed by Medium-chain specific acyl-CoA dehydrogenase, mitochondrial (ACADM); EC 1.3.8.7; in Mitochondrion

Linked pathways
Pyrimidine Metabolism (SMP0000046) via (S)-beta-Aminoisobutyric acid; Citric Acid Cycle (SMP0000057) via Acetyl-CoA, Succinyl-CoA; Propanoate Metabolism (SMP0000016) via Propionyl-CoA

Proteins
3-hydroxyisobutyrate dehydrogenase, mitochondrial (HIBADH, P31937); Enoyl-CoA hydratase, mitochondrial (ECHS1, P30084); Isovaleryl-CoA dehydrogenase, mitochondrial (IVD, P26440); Medium-chain specific acyl-CoA dehydrogenase, mitochondrial (ACADM, P11310); Short-chain specific acyl-CoA dehydrogenase, mitochondrial (ACADS, P16219); Aldehyde oxidase (AOX1, Q06278); 3-hydroxyacyl-CoA dehydrogenase type-2 (HSD17B10, Q99714); Short/branched chain specific acyl-CoA dehydrogenase, mitochondrial (ACADSB, P45954); Methylmalonate-semialdehyde dehydrogenase [acylating], mitochondrial (ALDH6A1, Q02252); Dihydrolipoyl dehydrogenase, mitochondrial (DLD, P09622); Aldehyde dehydrogenase, mitochondrial (ALDH2, P05091); Hydroxymethylglutaryl-CoA lyase, mitochondrial (HMGCL, P35914); Branched-chain-amino-acid aminotransferase, cytosolic (BCAT1, P54687); 2-oxoisovalerate dehydrogenase subunit alpha, mitochondrial (BCKDHA, P12694); 2-oxoisovalerate dehydrogenase subunit beta, mitochondrial (BCKDHB, P21953); 3-ketoacyl-CoA thiolase, mitochondrial (ACAA2, P42765); Hydroxymethylglutaryl-CoA synthase, mitochondrial (HMGCS2, P54868); Acetyl-CoA acetyltransferase, mitochondrial (ACAT1, P24752); Methylcrotonoyl-CoA carboxylase subunit alpha, mitochondrial (MCCC1, Q96RQ3); Methylcrotonoyl-CoA carboxylase beta chain, mitochondrial (MCCC2, Q9HCC0); 4-aminobutyrate aminotransferase, mitochondrial (ABAT, P80404); Propionyl-CoA carboxylase alpha chain, mitochondrial (PCCA, P05165); Propionyl-CoA carboxylase beta chain, mitochondrial (PCCB, P05166); Succinyl-CoA:3-ketoacid coenzyme A transferase 1, mitochondrial (OXCT1, P55809); 3-hydroxyisobutyryl-CoA hydrolase, mitochondrial (HIBCH, Q6NVY1); Isobutyryl-CoA dehydrogenase, mitochondrial (ACAD8, Q9UKU7); Methylglutaconyl-CoA hydratase, mitochondrial (AUH, Q13825); Lipoamide acyltransferase component of branched-chain alpha-keto acid dehydrogenase complex, mitochondrial (DBT, P11182)

Metabolites
(S)-3-Hydroxyisobutyric acid; (S)-3-Hydroxyisobutyryl-CoA; (S)-Methylmalonic acid semialdehyde; (S)-beta-Aminoisobutyric acid; 2-Methyl-1-hydroxypropyl-ThPP; 2-Methyl-3-hydroxybutyryl-CoA; 2-Methylacetoacetyl-CoA; 2-Methylbutyryl-CoA; 3-Hydroxy-3-methylglutaryl-CoA; 3-Hydroxyisovaleryl-CoA; 3-Methyl-1-hydroxybutyl-ThPP; 3-Methyl-2-oxovaleric acid; 3-Methylcrotonyl-CoA; 3-Methylglutaconyl-CoA; Acetoacetic acid; Acetoacetyl-CoA; Acetyl-CoA; Adenosine diphosphate; Adenosine triphosphate; Carbon dioxide; Coenzyme A; Dihydrolipoamide; Hydrogen Ion; Hydrogen carbonate; Hydrogen peroxide; Isobutyryl-CoA; Isovaleryl-CoA; Ketoleucine; L-Glutamic acid; L-Isoleucine; L-Leucine; L-Valine; Lipoamide; Methacrylyl-CoA; Methylmalonic acid; NAD; NADH; Oxoglutaric acid; Oxygen; Phosphate; Propionyl-CoA; R-Methylmalonyl-CoA; Reduced electron-transfer flavoprotein; S-(2-Methylbutanoyl)-dihydrolipoamide; S-(2-Methylpropionyl)-dihydrolipoamide-E; S-(3-Methylbutanoyl)-dihydrolipoamide-E; S-Methylmalonyl-CoA; Succinic acid; Succinyl-CoA; Thiamine pyrophosphate; Tiglyl-CoA; Water; electron-transfer flavoprotein; α-Ketoisovaleric acid

References
PMID 5581587, PMID 17051315, PMID 2037281, PMID 7361761, PMID 22593918, PMID 21104317, PMID 22326532, PMID 2365818, PMID 8651316, PMID 21844576, PMID 1420356, PMID 14702039, PMID 8406489, PMID 3693355, PMID 3278312